MNXR113798: dTDP-5-dimethyl-L-lyxose:NAD+ 4-oxidoreductase

Reaction: NADH (MNXM10) + dTDP-4-oxo-5-C-methyl-L-rhamnose (MNXM51649) = H(+) (MNXM1) + dTDP-4-O-demethyl-beta-L-noviose (MNXM731058) + NAD(+) (MNXM8)
Mass and charge balanced.
Compounds:
- NADH (MNXM10; chebi:57945), C21H27N7O14P2, charge -2, SMILES NC(=O)C1=CN([C@@H]2O[C@H](COP(=O)([O-])OP(=O)([O-])OC[C@H]3O[C@@H](N4C=NC5=C4N=CN=C5N)[C@H](O)[C@@H]3O)[C@@H](O)[C@H]2O)C=CC1
- dTDP-4-oxo-5-C-methyl-L-rhamnose (MNXM51649; chebi:10516), C17H26N2O15P2, charge 0, SMILES CC1=CN([C@H]2C[C@H](O)[C@@H](COP(=O)(O)OP(=O)(O)O[C@H]3OC(C)(C)C(=O)[C@@H](O)[C@H]3O)O2)C(=O)NC1=O
- H(+) (MNXM1; mnx:PROTON), H, charge 1, SMILES [H+]
- dTDP-4-O-demethyl-beta-L-noviose (MNXM731058; chebi:74153), C17H26N2O15P2, charge -2, SMILES CC1=CN([C@H]2C[C@H](O)[C@@H](COP(=O)([O-])OP(=O)([O-])O[C@H]3OC(C)(C)[C@H](O)[C@@H](O)[C@H]3O)O2)C(=O)NC1=O
- NAD(+) (MNXM8; chebi:57540), C21H26N7O14P2, charge -1, SMILES NC(=O)C1=CC=C[N+]([C@@H]2O[C@H](COP(=O)([O-])OP(=O)([O-])OC[C@H]3O[C@@H](N4C=NC5=C4N=CN=C5N)[C@H](O)[C@@H]3O)[C@@H](O)[C@H]2O)=C1
EC numbers: 1.1.1; 1.1.1.-

The same reaction in each source database:
- KEGG R10459 (dTDP-5-dimethyl-L-lyxose:NAD+ 4-oxidoreductase): dTDP-4-oxo-5-C-methyl-L-rhamnose + NADH + H+ <=> dTDP-5-dimethyl-L-lyxose + NAD+
- MetaCyc RXN-14668: dTDP-4-O-demethyl-beta-L-noviose + NAD+ <= dTDP-4-dehydro-5-methyl-beta-L-rhamnose + NADH + H+
- ModelSEED rxn40253: NADH + H+ + dTDP-4-oxo-5-C-methyl-L-rhamnose = NAD + dTDP-5-dimethyl-L-lyxose
